Organism: Homo sapiens

Subunits:
Elongator complex protein 2 (ELP2, UniProt Q6IA86). Regulates the ligand-dependent activation of STAT3.
Elongator complex protein 3 (ELP3, UniProt Q9H9T3), EC 2.3.1.48. Catalytic histone acetyltransferase subunit of the RNA polymerase II elongator complex, which is a component of the RNA polymerase II (Pol II) holoenzyme and is involved in transcriptional elongation. Elongator may play a role in chromatin remodeling and is involved in acetylation of histones H3 and probably H4. May also have a methyltransferase activity. Involved in cell migration.
Elongator complex protein 1 (IKBKAP, UniProt O95163). May act as a scaffold protein that may assemble active IKK-MAP3K14 complexes (IKKA, IKKB and MAP3K14/NIK).

Enzyme or complex: Elongator core complex